Enzyme: RPS6KA1
Species: Rattus norvegicus
Database: iPTMnet
Note: the organism is that of the substrates

Substrates (phosphorylation sites) (3):
- Cebpb (CCAAT/enhancer binding protein beta): S105 (UniProt); PMID 10635333
- Nfkbib (NFKB inhibitor beta): S19 (UniProt); S23 (UniProt); PMID 16822942
- Nr4a1 (nuclear receptor subfamily 4, group A, member 1): S350 (UniProt); PMID 8227042
